Automatic matches of the figure's words to Homo sapiens gene names (unchecked): CGA, ARC, TNFSF14

Caption: A schematic drawing showing the main components of the circadian timing system in the mammalian brain. Arrows show neural pathways that convey these influences, but do not imply whether they are excitatory or inhibitory, which in some cases is not known. The neurons of the suprachiasmatic nucleus (SCN) form a genetically based clock which is reset daily by the light cycle. The SCN drives some circadian rhythms, such as that of melatonin, by direct outputs to target cell groups such as the parventricular nucleus (PV), but most circadian rhythms are mediated by relays through the subparaventricular zone (SPZ). Body temperature is regulated by the dorsal SPZ via an unknown pathway. The ventral SPZ (vSPZ) drives the dorsomedial nucleus of the hypothalamus (DMH), which in turn is responsible for circadian rhythms of wake-sleep, locomotion, feeding, and corticosteroid secretion, and can also reset the body temperature cycle. During periods of restricted feeding (food available for only a few hours a day during the normal inactive period), a second genetic clock is activated in the compact part of the DMH (DMc) that is set to the time of the food availability and can drive cycles of activity and body temperature that anticipate the feeding time. ARC, arcuate hypothalamic nucleus; OC, optic chiasm; PV, paraventricular hypothalamic nucleus; PVd, dorsal parvicellular PV; PVm, medial parvicellular PV; nucleusVLPO, ventrolateral preoptic nucleus. Zeitgebers are in red; cell groups outlined in tan; circadian functions in blue.
Paper: The Central Circadian Timing System. Clifford B. Saper. Curr Opin Neurobiol. ;23(5):747-751. PMC3758384, F1
Pathway figure: A schematic drawing showing the main components of the circadian timing system in the mammalian brain
